BACE1
Type: protein
Organism: Homo sapiens
Identifier: P56817
Protein name: Beta-secretase 1

Curated causal relations that act on it:
1. USP8 (Ubiquitin carboxyl-terminal hydrolase 8) stabilizes BACE1 by deubiquitination at Lys501 (ADDISLLk).
  Evidence (PMID 27302062; Homo sapiens, H4 neuroglioma cell): Accordingly, we reported that BACE1 is ubiquitinated at lysine 501 and that lack of ubiquitination at lysine 501 produces BACE1 stabilization.Our findings demonstrate that USP8 plays a key role in the trafficking and degradation of BACE1 by deubiquitinating lysine 501.
2. USP8 (Ubiquitin carboxyl-terminal hydrolase 8) up-regulates the quantity of BACE1 by deubiquitination.
  Evidence (PMID 27302062; Homo sapiens, H4 neuroglioma cell): Here, we report that RNAi-mediated depletion of USP8 reduced levels of both ectopically expressed and endogenous BACE1 in H4 human neuroglioma cells. Moreover, USP8 depletion increased BACE1 ubiquitination, promoted BACE1 accumulation in the early endosomes and late endosomes/lysosomes, and decreased levels of BACE1 in the recycling endosomes.
3. CDK5 (Cyclin-dependent kinase 5) up-regulates the activity of BACE1 by phosphorylation at Thr252 (YTGSLWYtPIRREWY).
  Evidence (PMID 26317805; Homo sapiens): BACE1 is phosphorylated by p25 and Cdk5 at Thr252. Our finding that p25/Cdk5 stimulates BACE1 activity supports that p25/Cdk5 may represent a promising target for the development of drugs to treat Alzheimer's disease.
4. CDK5/CDK5R1 (complex: CDK5, CDK5R1) up-regulates the activity of BACE1 by phosphorylation at Thr252 (YTGSLWYtPIRREWY).
  Evidence (PMID 26317805; Rattus norvegicus, PC-12 cell): First, we show that BACE1 is phosphorylated by the p25/Cdk5 complex at Thr252 and that this phosphorylation increases BACE1 activity.
5. FBXO2 (F-box only protein 2) destabilizes BACE1 by binding.
  Evidence (PMID 20854419; Mus musculus, neuron): SCFFbx2-E3-ligase-mediated degradation of BACE1 attenuates Alzheimer's disease amyloidosis and improves synaptic function. We report that the SCF(Fbx2) -E3 ligase is involved in the binding and ubiquitination of BACE1 via its Trp 280 residue of F-box-associated domain. we found that overexpression of Fbx2 in the primary cortical and hippocampal neurons derived from Tg2576 transgenic mice significantly promoted BACE1 degradation and reduced β-amyloid production.
6. Cullin 1-RBX1-Skp1 (complex: RBX1, SKP1, CUL1) destabilizes BACE1 by polyubiquitination.
  Evidence (PMID 20854419; Mus musculus, neuron): SCFFbx2-E3-ligase-mediated degradation of BACE1 attenuates Alzheimer's disease amyloidosis and improves synaptic function. We report that the SCF(Fbx2) -E3 ligase is involved in the binding and ubiquitination of BACE1 via its Trp 280 residue of F-box-associated domain. we found that overexpression of Fbx2 in the primary cortical and hippocampal neurons derived from Tg2576 transgenic mice significantly promoted BACE1 degradation and reduced β-amyloid production.
7. STUB1 (E3 ubiquitin-protein ligase CHIP) down-regulates the quantity of BACE1 by ubiquitination.
  Evidence (PMID 25773675; Homo sapiens): This result establishes that CHIP negatively regulates BACE1 stability. Thus, both deletion mutants of CHIP could not enhance the ubiquitination of BACE1, suggesting that both domains of CHIP were essential for ubiquitination and degradation of BACE1.
8. CSNK1D (Casein kinase I isoform delta) acts, with unknown effect, on BACE1 by phosphorylation at Ser498 (DDFADDIsLLK).
  Evidence (PMID 11278841; Homo sapiens, HEK-293 cell): Here, we report that BACE can be phosphorylated within its cytoplasmic domain at serine residue 498 by casein kinase 1. Phosphorylation exclusively occurs after full maturation of BACE by propeptide cleavage and complex N-glycosylation.   After reinternalization, BACE wild type as well as BACE S498D are efficiently retrieved from early endosomal compartments and further targeted to later endosomal compartments and/or the trans-Golgi network. In contrast, nonphosphorylatable BACE S498A is retained within early endosomes.